GLIPR1 (Homo sapiens): relations recorded in Comparative Toxicogenomics Database
This database curates links between chemicals and genes. Its gene-to-gene pairs are inferred by rule, often only because both genes are linked to the same chemical, so the cited papers may not show a direct effect.

GLIPR1 has its expression controlled by NOG [PMID 27188386]; PPARA [PMID 19710929, 20110263]; TGFB1 [PMID 30165855].
GLIPR1 is affected by (-)-demecolcine [PMID 23649840]; 1-nitropyrene [PMID 19041380]; 17beta-estradiol [PMID 20660070, 30165855]; 2,3,7,8-tetrachlorodibenzodioxine [PMID 17101203]; 5-aza-2'-deoxycytidine [PMID 18030365]; 5-fluorouracil [PMID 24737281]; 8-Br-cAMP [PMID 20147733]; Arsenic [PMID 25304211]; Arsenic Trioxide [PMID 19128835]; CGP 52608 [PMID 28238834]; Copper [PMID 20971185]; N(alpha)-methyl-L-tryptophan [PMID 31054353]; Nicotine [PMID 16949557]; O-methyleugenol [PMID 32234424]; Resveratrol [PMID 23557933]; Vincristine [PMID 23649840]; aflatoxin B1 [PMID 20106945, 22100608, 27153756]; all-trans-retinoic acid [PMID 20488242, 33167477]; aristolochic acid A [PMID 33212167]; benzo[a]pyrene [PMID 20106945, 21871943, 22316170, 26238291, 32234424]; bis(2-chloroethyl) sulfide [PMID 25102026]; bisphenol A [PMID 25181051, 29275510, 31601247]; butan-1-ol [PMID 29432896]; butanal [PMID 26079696]; cisplatin [PMID 27392435].
GLIPR1 is affected by cobalt dichloride [PMID 19320972]; copper(II) sulfate [PMID 19549813]; cyclosporin A [PMID 20106945, 22147139, 25562108]; diethylstilbestrol [PMID 36621641]; dorsomorphin [PMID 27188386]; entinostat [PMID 27188386]; ethanol [PMID 29432896]; formaldehyde [PMID 23649840]; fragrance [PMID 24768652]; fulvestrant [PMID 31601247]; iron dichloride [PMID 35984750]; leflunomide [PMID 28988120]; mercury dibromide [PMID 27188386]; methylmercury chloride [PMID 28001369, 31378766]; nickel atom [PMID 25583101]; nickel sulfate [PMID 22714537]; paracetamol [PMID 21420995, 33387578]; phenylmercury acetate [PMID 26272509, 27188386]; pirinixic acid [PMID 19710929]; piroxicam [PMID 21858171]; potassium chromate [PMID 22714537]; progesterone [PMID 20660070, 21540246]; propanal [PMID 26079696]; quercetin [PMID 21632981]; quercitrin [PMID 25193878].
GLIPR1 is affected by rigosertib [PMID 22351695]; silicon dioxide [PMID 25351596, 29341224]; sodium arsenite [PMID 34032870]; succimer [PMID 26378955]; temozolomide [PMID 31758290]; tert-butyl hydroperoxide [PMID 15336504]; torcetrapib [PMID 23228038]; triadimefon [PMID 26705709]; tris(2-butoxyethyl) phosphate [PMID 29024780]; urethane [PMID 28818685]; valproic acid [PMID 23179753, 25979313, 26272509, 27188386, 28001369, 29154799]; vorinostat [PMID 27188386]; zoledronic acid [PMID 20977926].
GLIPR1 is in a complex with RORA.